EC 1.1.1.71: alcohol dehydrogenase [NAD(P)(+)]

Reaction catalysed:
- a primary alcohol + NAD(+) = an aldehyde + NADH + H(+)
- a primary alcohol + NADP(+) = an aldehyde + NADPH + H(+)
Other names: retinal reductase
Comments:
- Reduces aliphatic aldehydes of chain length from C2 to C14, with greatest activity on C4, C6 and C8 aldehydes.
- Also reduces retinal to retinol.
Class: Oxidoreductases (EC 1.-.-.-) > Acting on the CH-OH group of donors (EC 1.1.-.-) > With NAD(+) or NADP(+) as acceptor (EC 1.1.1.-)
Rhea reactions: a primary alcohol + NAD(+) = an aldehyde + NADH + H(+) (RHEA:10736); a primary alcohol + NADP(+) = an aldehyde + NADPH + H(+) (RHEA:15937)

Swiss-Prot proteins (8 in 8 organisms):
- Bos taurus (Bovine): CBR1 (Q3SZD7)
- Homo sapiens (Human): CBR1 (P16152)
- Macaca fascicularis (Crab-eating macaque) (Cynomolgus monkey): CBR1 (Q8MI29)
- Mus musculus (Mouse): Cbr1 (P48758)
- Oryctolagus cuniculus (Rabbit): CBR1 (P47844)
- Pongo abelii (Sumatran orangutan) (Pongo pygmaeus abelii): CBR1 (Q5RCU5)
- Rattus norvegicus (Rat): Cbr1 (P47727)
- Sus scrofa (Pig): CBR1 (Q28960)
